MNXR115739: biotin--[biotin carboxyl-carrier protein] ligase

Reaction: a [biotin carboxyl-carrier protein]-L-lysine + biotin + ATP = diphosphate + N(6)-biotinyl-L-lysine residue + H(+) + AMP
Mass and charge balanced.
EC numbers: 6.3.4.15 (biotin--[biotin carboxyl-carrier protein] ligase)

The same reaction in each source database:
- MetaCyc BIOTINLIG-RXN: a [biotin carboxyl-carrier protein]-L-lysine + biotin + ATP => diphosphate + AMP + a [biotin carboxyl-carrier protein]-N6-biotinyl-L-lysine + H+
